Possible Caenorhabditis elegans genes, matched automatically to the figure's text: lin-3, let-60, let-23, mpk-1, lin-1

Caption: EGF-Ras-ERK signaling promotes duct vs. G1 pore fate. (A) The biased competition model postulates that asymmetry in canal position results in the left member of the duct/G1 equivalence group receiving more canal-derived LIN-3/EGF signal and therefore becoming the duct cell (). An unknown lateral inhibitory mechanism () prevents the cell on the right from receiving or responding to the EGF signal. (B) The EGF-Ras-ERK pathway acts via LIN-1/Ets and EOR-1 to promote duct fate (; ). Asterisks indicate potential ERK-dependent phosphorylation (; ). (C and D) Reduced EGF-Ras-ERK signaling causes a duct-to-G1 pore fate transformation. Constitutive signaling causes a G1 pore-to-duct fate transformation; the two ducts fuse to make a binucleate duct (; ). (E) In mosaics lacking let-60/Ras activity in the ABpl lineage, the duct and G1 pore progenitors switch fates (). (F) Physical or genetic ablation of the canal cell prevents duct and G1 pore tubulogenesis ().
Paper: The Caenorhabditis elegans Excretory System: A Model for Tubulogenesis, Cell Fate Specification, and Plasticity. Meera V. Sundaram, et al. Genetics. 2016 May;203(1):35-63. PMC4858784, F10
Pathway figure: EGF-Ras-ERK signaling promotes duct vs. G1 pore fate
